# GTP-binding protein Rit2 (gene RIT2, UniProt Q99578, HMDBP08560, locus 18q12.3); also called Ras-like protein expressed in neurons, Ras-like without CAAX protein 2

Organism: Homo sapiens
EC: 3.6.5.2
Location: Cell membrane
General function: Involved in GTP binding
Specific function: Binds and exchanges GTP and GDP
Domains: Ras (PF00071)

## Associated metabolites
Guanosine triphosphate; Guanosine diphosphate; Guanosine monophosphate

## Gene Ontology
Component: cell part; intracellular; membrane
Function: hydrolase activity, acting on acid anhydrides, in phosphorus-containing anhydrides; gtpase activity; gtp binding; guanyl ribonucleotide binding; guanyl nucleotide binding; nucleoside-triphosphatase activity; purine nucleotide binding; pyrophosphatase activity; binding; hydrolase activity, acting on acid anhydrides; hydrolase activity; catalytic activity; nucleotide binding
Process: signal transduction; regulation of cellular process; regulation of biological process; biological regulation; intracellular signal transduction; small gtpase mediated signal transduction

## References
PMID 14702039, PMID 15489334, PMID 8824319, PMID 8918462